The 4 TMS DUF2269 (DUF2269) Family (TC 9.B.430)

Transporter Classification Database family. Class 9: Incompletely Characterized Transport Systems; subclass 9.B: Putative transport proteins.

The 4 TMS DUF2269 (DUF2269) Family These proteins are of about 150 - 160 aas and have 4 TMSs, many in a 1 + 2 + 1 TMS arrangement.